Organism: Homo sapiens
Source: CollecTRI2
Regulator class: candidate transcription cofactor
Content: signed links from curated resources and from text mining of abstracts (ExTRI2); counts in brackets are statements of an increase or a decrease

Activated targets (71):
- ABCA1 (ATP binding cassette subfamily A member 1): ExTRI2; PMID 27136542
- ACP3 (acid phosphatase 3): ExTRI2; PMID 26256074
- ACP5 (acid phosphatase 5, tartrate resistant): ExTRI2; PMID 24357058
- AKT1 (AKT serine/threonine kinase 1): ExTRI2 (2 up, 1 down); PMID 31209984, 35244654, 36310322
- AQP2 (aquaporin 2): ExTRI2 (2 up, 0 down); PMID 30036087
- ATG9A (autophagy related 9A): ExTRI2; PMID 35090378
- BMAL1 (basic helix-loop-helix ARNT like 1): ExTRI2; PMID 31351068
- BMP2 (bone morphogenetic protein 2): ExTRI2; PMID 28158956
- CACNA1H (calcium voltage-gated channel subunit alpha1 H): ExTRI2 (7 up, 0 down); PMID 29129814, 35012644, 26256074, 27931022, 31527367, 24508802
- CAT (catalase): ExTRI2 (2 up, 0 down); PMID 30485468, 35244654
- CDH1 (cadherin 1): ExTRI2; PMID 19913099
- CDKN1A (cyclin dependent kinase inhibitor 1A): ExTRI2; PMID 20051385
- CSAD (cysteine sulfinic acid decarboxylase): ExTRI2; PMID 26276101
- EGR1 (early growth response 1): ExTRI2; PMID 29129814
- EPO (erythropoietin): ExTRI2 (2 up, 0 down); PMID 26880412, 30472982
- ESR1 (estrogen receptor 1): ExTRI2; PMID 22870237
- FBP2 (fructose-bisphosphatase 2): ExTRI2; PMID 22216325
- FGF2 (fibroblast growth factor 2): ExTRI2; PMID 25631232
- FNDC5 (fibronectin type III domain containing 5): ExTRI2; PMID 35883859
- FOXP3 (forkhead box P3): ExTRI2; PMID 26221248
- GUCY1B1 (guanylate cyclase 1 soluble subunit beta 1): ExTRI2; PMID 37343646
- HCRT (hypocretin neuropeptide precursor): ExTRI2; PMID 33380566
- IGF1R (insulin like growth factor 1 receptor): ExTRI2; PMID 33112794
- IKBKB (inhibitor of nuclear factor kappa B kinase subunit beta): ExTRI2; PMID 31654061
- IL10 (interleukin 10): ExTRI2 (2 up, 0 down); PMID 35933902
- IL1B (interleukin 1 beta): ExTRI2 (7 up, 2 down); PMID 36097830, 32032850, 31468690, 36271539, 31209984, 29279328, 24951966, 32139610
- IL6 (interleukin 6): ExTRI2 (7 up, 4 down); PMID 36097830, 31209984, 35933902, 36271539, 29156356, 29760703, 31874368, 32139610 and 1 more
- IVL (involucrin): ExTRI2; PMID 30862476
- KRT10 (keratin 10): ExTRI2; PMID 30862476
- LAPTM5 (lysosomal protein transmembrane 5): ExTRI2; PMID 35090378
- LDLRAP1 (low density lipoprotein receptor adaptor protein 1): ExTRI2; PMID 35090378
- LPL (lipoprotein lipase): ExTRI2; PMID 27205869
- MAPK1 (mitogen-activated protein kinase 1): ExTRI2; PMID 31209984
- MIF (macrophage migration inhibitory factor): ExTRI2; PMID 29357418
- MIR1263 (microRNA 1263): ExTRI2; PMID 32186933
- MITF (melanocyte inducing transcription factor): ExTRI2 (2 up, 0 down); PMID 32485725, 30671368
- MLIP (muscular LMNA interacting protein): ExTRI2; PMID 20051385
- MMP12 (matrix metallopeptidase 12): ExTRI2; PMID 32032850
- MMP9 (matrix metallopeptidase 9): ExTRI2 (2 up, 0 down); PMID 32032850, 31874368, 23781205
- MTHFR (methylenetetrahydrofolate reductase): ExTRI2; PMID 26276101
- MTOR (mechanistic target of rapamycin kinase): ExTRI2; PMID 36310322
- MTR (5-methyltetrahydrofolate-homocysteine methyltransferase): ExTRI2; PMID 26276101
- MUC5AC (mucin 5AC, oligomeric mucus/gel-forming): ExTRI2; PMID 31209984
- NFATC4 (nuclear factor of activated T cells 4): ExTRI2; PMID 37364904
- NFE2L2 (NFE2 like bZIP transcription factor 2): ExTRI2 (2 up, 1 down); PMID 35244654, 35239813, 33380566
- NOS2 (nitric oxide synthase 2): ExTRI2; PMID 30777103
- NOS3 (nitric oxide synthase 3): ExTRI2; PMID 31521120, 24516168
- PC (pyruvate carboxylase): ExTRI2; PMID 26272431
- PIK3R1 (phosphoinositide-3-kinase regulatory subunit 1): ExTRI2; PMID 36310322
- PLAT (plasminogen activator, tissue type): ExTRI2; PMID 30930295
- PPARG (peroxisome proliferator activated receptor gamma): ExTRI2 (4 up, 0 down); PMID 26946260, 29191638
- PPARGC1A (PPARG coactivator 1 alpha): ExTRI2 (3 up, 0 down); PMID 22216325, 35883859
- PRKCA (protein kinase C alpha): ExTRI2; PMID 31209984
- PSMA7 (proteasome 20S subunit alpha 7): ExTRI2; PMID 36661247
- RUNX2 (RUNX family transcription factor 2): ExTRI2; PMID 33318875, 28158956
- SERPINE1 (serpin family E member 1): ExTRI2; PMID 21496353
- SIRT1 (sirtuin 1): ExTRI2 (2 up, 0 down); PMID 36757027, 29343087, 27174595
- SLC2A1 (solute carrier family 2 member 1): ExTRI2 (2 up, 0 down); PMID 36520801, 29173085
- SMAD3 (SMAD family member 3): ExTRI2; PMID 21496353
- SOX2 (SRY-box transcription factor 2): ExTRI2; PMID 37300955
- SPP1 (secreted phosphoprotein 1): ExTRI2; PMID 28158956
- STAT5A (signal transducer and activator of transcription 5A): ExTRI2; PMID 26221248
- TAC1 (tachykinin precursor 1): ExTRI2; PMID 31261857
- TACR1 (tachykinin receptor 1): ExTRI2; PMID 31261857
- TFEB (transcription factor EB): ExTRI2; PMID 35090378
- TNFRSF11B (TNF receptor superfamily member 11b): ExTRI2; PMID 32042803
- TNFSF11 (TNF superfamily member 11): ExTRI2; PMID 32042803
- TRPC1 (transient receptor potential cation channel subfamily C member 1): ExTRI2; PMID 32485725
- ULK1 (unc-51 like autophagy activating kinase 1): ExTRI2; PMID 34233158
- USP5 (ubiquitin specific peptidase 5): ExTRI2; PMID 29129814
- VEGFA (vascular endothelial growth factor A): ExTRI2 (4 up, 1 down); PMID 26992682, 31173185, 27174595, 32417499

Repressed targets (80):
- ACE2 (angiotensin converting enzyme 2): ExTRI2 (1 up, 1 down); PMID 35147902
- ACHE (acetylcholinesterase (Yt blood group)): ExTRI2 (0 up, 2 down); PMID 35244654, 22260011
- ACTA2 (actin alpha 2, smooth muscle): ExTRI2 (1 up, 1 down); PMID 37487913, 37975594
- ADIPOQ (adiponectin, C1Q and collagen domain containing): ExTRI2; PMID 25277804
- ALPL (alkaline phosphatase, biomineralization associated): ExTRI2; PMID 34573065
- ASNS (asparagine synthetase (glutamine-hydrolyzing)): ExTRI2; PMID 20566639
- CALCRL (calcitonin receptor like receptor): ExTRI2; PMID 20051385
- CAMK2G (calcium/calmodulin dependent protein kinase II gamma): ExTRI2; PMID 30195191
- CAMK4 (calcium/calmodulin dependent protein kinase IV): ExTRI2; PMID 28637792
- CASP3 (caspase 3): ExTRI2 (0 up, 2 down); PMID 26982248, 35571249
- CBS (cystathionine beta-synthase): ExTRI2 (1 up, 1 down); PMID 25695633, 30472982
- CCL2 (C-C motif chemokine ligand 2): ExTRI2 (1 up, 2 down); PMID 20943958, 18437075, 24951966
- CCND1 (cyclin D1): ExTRI2 (0 up, 2 down); PMID 22870237, 20051385
- CHEK1 (checkpoint kinase 1): ExTRI2; PMID 37898396
- CLDN5 (claudin 5): ExTRI2; PMID 27552214
- CLOCK (clock circadian regulator): ExTRI2; PMID 31351068
- CPOX (coproporphyrinogen oxidase): ExTRI2 (1 up, 1 down); PMID 31421132
- CSF2 (colony stimulating factor 2): ExTRI2; PMID 32417499
- CSF3 (colony stimulating factor 3): ExTRI2; PMID 32417499
- CX3CL1 (C-X3-C motif chemokine ligand 1): ExTRI2; PMID 22815945
- CX3CR1 (C-X3-C motif chemokine receptor 1): ExTRI2 (0 up, 2 down); PMID 22815945, 28785645
- CXCL10 (C-X-C motif chemokine ligand 10): ExTRI2; PMID 32417499
- CXCL3 (C-X-C motif chemokine ligand 3): ExTRI2 (1 up, 2 down); PMID 20943958, 31209984
- CXCL8 (C-X-C motif chemokine ligand 8): ExTRI2; PMID 27664576
- CYCS (cytochrome c, somatic): ExTRI2; PMID 36310322
- DNM1L (dynamin 1L): ExTRI2; PMID 36327794
- DNMT1 (DNA methyltransferase 1): ExTRI2; PMID 32186933
- DNMT3A (DNA methyltransferase 3 alpha): ExTRI2; PMID 25758951
- EDN1 (endothelin 1): ExTRI2; PMID 26192364
- EFS (embryonal Fyn-associated substrate): ExTRI2; PMID 36310322
- EGF (epidermal growth factor): ExTRI2; PMID 32417499
- ENG (endoglin): ExTRI2; PMID 23704251
- FLT1 (fms related receptor tyrosine kinase 1): ExTRI2 (1 up, 2 down); PMID 27873232, 32978411, 23704251
- FOXA2 (forkhead box A2): ExTRI2; PMID 33571746
- GFAP (glial fibrillary acidic protein): ExTRI2; PMID 34252278
- GHRL (ghrelin and obestatin prepropeptide): ExTRI2; PMID 30294900
- H2AX (H2A.X variant histone): ExTRI2; PMID 37898396
- HAMP (hepcidin antimicrobial peptide): ExTRI2; PMID 26154696
- HBEGF (heparin binding EGF like growth factor): ExTRI2 (0 up, 2 down); PMID 20051385, 34859931
- HMOX1 (heme oxygenase 1): ExTRI2 (1 up, 1 down); PMID 32032850, 35244654
- HSPA1B (heat shock protein family A (Hsp70) member 1B): ExTRI2 (1 up, 1 down); PMID 29116755, 36047068
- ICAM1 (intercellular adhesion molecule 1): ExTRI2 (1 up, 4 down); PMID 28785645, 30002061, 28798687, 27986657, 29760703
- IDO1 (indoleamine 2,3-dioxygenase 1): ExTRI2; PMID 30777103
- IFNG (interferon gamma): ExTRI2; PMID 32139610
- IGF1 (insulin like growth factor 1): ExTRI2 (1 up, 1 down); PMID 33112794, 34859931
- IL13 (interleukin 13): ExTRI2; PMID 23395089
- IL5 (interleukin 5): ExTRI2; PMID 23395089
- KDM6B (lysine demethylase 6B): ExTRI2 (0 up, 5 down); PMID 29844591, 29074105
- MAPK14 (mitogen-activated protein kinase 14): ExTRI2; PMID 36310322
- MLC1 (modulator of VRAC current 1): ExTRI2; PMID 31611932
- MMP1 (matrix metallopeptidase 1): ExTRI2; PMID 27664576
- MMP14 (matrix metallopeptidase 14): ExTRI2 (0 up, 4 down); PMID 31366822
- MMP2 (matrix metallopeptidase 2): ExTRI2; PMID 22200376
- MPO (myeloperoxidase): ExTRI2 (1 up, 1 down); PMID 28318752, 27518439
- NQO1 (NAD(P)H quinone dehydrogenase 1): ExTRI2; PMID 35244654
- NSFL1C (NSFL1 cofactor): ExTRI2; PMID 20943958
- OXTR (oxytocin receptor): ExTRI2 (0 up, 2 down); PMID 30341744, 32082478, 31319489
- PARP1 (poly(ADP-ribose) polymerase 1): ExTRI2; PMID 36310322
- PCNA (proliferating cell nuclear antigen): ExTRI2; PMID 37975594
- PER2 (period circadian regulator 2): ExTRI2 (1 up, 1 down); PMID 33271147
- PTGS2 (prostaglandin-endoperoxide synthase 2): ExTRI2 (1 up, 1 down); PMID 27664576, 31209984
- RELA (RELA proto-oncogene, NF-kB subunit): ExTRI2; PMID 29343087
- REN (renin): ExTRI2; PMID 21940660
- RHOA (ras homolog family member A): ExTRI2 (0 up, 2 down); PMID 30406996, 36189321
- ROCK1 (Rho associated coiled-coil containing protein kinase 1): ExTRI2; PMID 31611932
- ROCK2 (Rho associated coiled-coil containing protein kinase 2): ExTRI2 (0 up, 2 down); PMID 28971603, 31611932
- SELE (selectin E): ExTRI2 (0 up, 3 down); PMID 29970364, 34869327
- SIRT6 (sirtuin 6): ExTRI2; PMID 25543188
- SLC2A4 (solute carrier family 2 member 4): ExTRI2 (1 up, 1 down); PMID 29378451
- SRC (SRC proto-oncogene, non-receptor tyrosine kinase): ExTRI2; PMID 22169477
- STAT3 (signal transducer and activator of transcription 3): ExTRI2; PMID 29029463
- TAT (tyrosine aminotransferase): ExTRI2 (0 up, 2 down); PMID 2567958, 2884219
- TFAM (transcription factor A, mitochondrial): ExTRI2; PMID 25758951
- TGFB1 (transforming growth factor beta 1): ExTRI2 (1 up, 1 down); PMID 21496353, 21208996
- TNF (tumor necrosis factor): ExTRI2 (7 up, 6 down); PMID 36097830, 32032850, 31874368, 27848249, 35239813, 21055229, 29760703, 29730290 and 3 more
- TP53 (tumor protein p53): ExTRI2 (0 up, 3 down); PMID 29343087, 37800327
- TXNIP (thioredoxin interacting protein): ExTRI2 (1 up, 2 down); PMID 24246677, 28669627
- TYR (tyrosinase): ExTRI2 (1 up, 2 down); PMID 30671368, 32485725
- VCAM1 (vascular cell adhesion molecule 1): ExTRI2 (1 up, 1 down); PMID 30002061, 28798687
- VIM (vimentin): ExTRI2; PMID 19913099

Targets with no sign in the literature, given a positive sign by the database's default rules (14):
- GCLC (glutamate-cysteine ligase catalytic subunit): ExTRI2; PMID 11287364
- OXT (oxytocin/neurophysin I prepropeptide): ExTRI2; PMID 31319489
- CHST11 (carbohydrate sulfotransferase 11): ExTRI2; PMID 18237557
- RIGI (RNA sensor RIG-I): ExTRI2; PMID 36004488
- ELN (elastin): ExTRI2; PMID 35843061
- GPX1 (glutathione peroxidase 1): ExTRI2; PMID 16444005
- NAPA (NSF attachment protein alpha): ExTRI2; PMID 35609415
- TRPA1 (transient receptor potential cation channel subfamily A member 1): ExTRI2; PMID 26162837
- NDUFB7 (NADH:ubiquinone oxidoreductase subunit B7): ExTRI2; PMID 38171255
- CHST15 (carbohydrate sulfotransferase 15): ExTRI2; PMID 18237557
- SRGN (serglycin): ExTRI2; PMID 37343646
- GLP2R (glucagon like peptide 2 receptor): ExTRI2; PMID 10553560
- CNTN1 (contactin 1): ExTRI2; PMID 19075012
- CDO1 (cysteine dioxygenase type 1): ExTRI2; PMID 11287364

Regulator: CTH (cystathionine gamma-lyase)
